Meclizine
KEGG compound C07116
Also called: Meclozine

[Properties]
- Formula: C25H27ClN2
- Exact mass: 390.1863
- Mol weight: 390.95

[Comment]
- Same as: D08163

[Cross-references]
- CAS: 569-65-3
- PubChem: 9327
- ChEBI: 6709
- NIKKAJI: J6.532C
